Organism: Homo sapiens

Regulation collected from pathway and interaction resources:
[this gene product] ([this gene product]) inhibits [this gene product] [HINT, SIGNOR; PMID 12826659, 21685362, 29707137, 30079210, 32727844, 14550572]
BIRC6+RPS27A complex activates [this gene product] [SIGNOR; PMID 34199813]
BIRC6+UBA52 complex activates [this gene product] [SIGNOR; PMID 34199813]
BIRC6+UBB complex activates [this gene product] [SIGNOR; PMID 34199813]
BIRC6+UBC complex activates [this gene product] [SIGNOR; PMID 34199813]
RPS27A+UBE2A complex activates [this gene product] [SIGNOR; PMID 34199813]
RPS27A+UBE2B complex activates [this gene product] [SIGNOR; PMID 34199813]
RPS27A+UBE2C complex activates [this gene product] [SIGNOR; PMID 34199813]
RPS27A+UBE2D1 complex activates [this gene product] [SIGNOR; PMID 34199813]
RPS27A+UBE2D2 complex activates [this gene product] [SIGNOR; PMID 34199813]
RPS27A+UBE2D3 complex activates [this gene product] [SIGNOR; PMID 34199813]
RPS27A+UBE2D4 complex activates [this gene product] [SIGNOR; PMID 34199813]
RPS27A+UBE2E1 complex activates [this gene product] [SIGNOR; PMID 34199813]
RPS27A+UBE2E2 complex activates [this gene product] [SIGNOR; PMID 34199813]
RPS27A+UBE2E3 complex activates [this gene product] [SIGNOR; PMID 34199813]
RPS27A+UBE2G1 complex activates [this gene product] [SIGNOR; PMID 34199813]
RPS27A+UBE2G2 complex activates [this gene product] [SIGNOR; PMID 34199813]
RPS27A+UBE2H complex activates [this gene product] [SIGNOR; PMID 34199813]
RPS27A+UBE2I complex activates [this gene product] [SIGNOR; PMID 34199813]
RPS27A+UBE2J1 complex activates [this gene product] [SIGNOR; PMID 34199813]
RPS27A+UBE2J2 complex activates [this gene product] [SIGNOR; PMID 34199813]
RPS27A+UBE2K complex activates [this gene product] [SIGNOR; PMID 34199813]
RPS27A+UBE2L3 complex activates [this gene product] [SIGNOR; PMID 34199813]
RPS27A+UBE2L5 complex activates [this gene product] [SIGNOR; PMID 34199813]
RPS27A+UBE2L6 complex activates [this gene product] [SIGNOR; PMID 34199813]
RPS27A+UBE2M complex activates [this gene product] [SIGNOR; PMID 34199813]
RPS27A+UBE2N complex activates [this gene product] [SIGNOR; PMID 34199813]
RPS27A+UBE2NL complex activates [this gene product] [SIGNOR; PMID 34199813]
RPS27A+UBE2Q1 complex activates [this gene product] [SIGNOR; PMID 34199813]
RPS27A+UBE2Q2 complex activates [this gene product] [SIGNOR; PMID 34199813]
RPS27A+UBE2R2 complex activates [this gene product] [SIGNOR; PMID 34199813]
RPS27A+UBE2S complex activates [this gene product] [SIGNOR; PMID 34199813]
RPS27A+UBE2T complex activates [this gene product] [SIGNOR; PMID 34199813]
RPS27A+UBE2U complex activates [this gene product] [SIGNOR; PMID 34199813]
RPS27A+UBE2V1 complex activates [this gene product] [SIGNOR; PMID 34199813]
RPS27A+UBE2V2 complex activates [this gene product] [SIGNOR; PMID 34199813]
RPS27A+UBE2W complex activates [this gene product] [SIGNOR; PMID 34199813]
RPS27A+UBE2Z complex activates [this gene product] [SIGNOR; PMID 34199813]
UBA52+UBE2A complex activates [this gene product] [SIGNOR; PMID 34199813]
UBA52+UBE2B complex activates [this gene product] [SIGNOR; PMID 34199813]
UBA52+UBE2C complex activates [this gene product] [SIGNOR; PMID 34199813]
UBA52+UBE2D1 complex activates [this gene product] [SIGNOR; PMID 34199813]
UBA52+UBE2D2 complex activates [this gene product] [SIGNOR; PMID 34199813]
UBA52+UBE2D3 complex activates [this gene product] [SIGNOR; PMID 34199813]
UBA52+UBE2D4 complex activates [this gene product] [SIGNOR; PMID 34199813]
UBA52+UBE2E1 complex activates [this gene product] [SIGNOR; PMID 34199813]
UBA52+UBE2E2 complex activates [this gene product] [SIGNOR; PMID 34199813]
UBA52+UBE2E3 complex activates [this gene product] [SIGNOR; PMID 34199813]
UBA52+UBE2G1 complex activates [this gene product] [SIGNOR; PMID 34199813]
UBA52+UBE2G2 complex activates [this gene product] [SIGNOR; PMID 34199813]
UBA52+UBE2H complex activates [this gene product] [SIGNOR; PMID 34199813]
UBA52+UBE2I complex activates [this gene product] [SIGNOR; PMID 34199813]
UBA52+UBE2J1 complex activates [this gene product] [SIGNOR; PMID 34199813]
UBA52+UBE2J2 complex activates [this gene product] [SIGNOR; PMID 34199813]
UBA52+UBE2K complex activates [this gene product] [SIGNOR; PMID 34199813]
UBA52+UBE2L3 complex activates [this gene product] [SIGNOR; PMID 34199813]
UBA52+UBE2L5 complex activates [this gene product] [SIGNOR; PMID 34199813]
UBA52+UBE2L6 complex activates [this gene product] [SIGNOR; PMID 34199813]
UBA52+UBE2M complex activates [this gene product] [SIGNOR; PMID 34199813]
UBA52+UBE2N complex activates [this gene product] [SIGNOR; PMID 34199813]
UBA52+UBE2NL complex activates [this gene product] [SIGNOR; PMID 34199813]
UBA52+UBE2Q1 complex activates [this gene product] [SIGNOR; PMID 34199813]
UBA52+UBE2Q2 complex activates [this gene product] [SIGNOR; PMID 34199813]
UBA52+UBE2R2 complex activates [this gene product] [SIGNOR; PMID 34199813]
UBA52+UBE2S complex activates [this gene product] [SIGNOR; PMID 34199813]
UBA52+UBE2T complex activates [this gene product] [SIGNOR; PMID 34199813]
UBA52+UBE2U complex activates [this gene product] [SIGNOR; PMID 34199813]
UBA52+UBE2V1 complex activates [this gene product] [SIGNOR; PMID 34199813]
UBA52+UBE2V2 complex activates [this gene product] [SIGNOR; PMID 34199813]
UBA52+UBE2W complex activates [this gene product] [SIGNOR; PMID 34199813]
UBA52+UBE2Z complex activates [this gene product] [SIGNOR; PMID 34199813]
UBB+UBE2A complex activates [this gene product] [SIGNOR; PMID 34199813]
UBB+UBE2B complex activates [this gene product] [SIGNOR; PMID 34199813]
UBB+UBE2C complex activates [this gene product] [SIGNOR; PMID 34199813]
UBB+UBE2D1 complex activates [this gene product] [SIGNOR; PMID 34199813]
UBB+UBE2D2 complex activates [this gene product] [SIGNOR; PMID 34199813]
UBB+UBE2D3 complex activates [this gene product] [SIGNOR; PMID 34199813]
UBB+UBE2D4 complex activates [this gene product] [SIGNOR; PMID 34199813]
UBB+UBE2E1 complex activates [this gene product] [SIGNOR; PMID 34199813]
UBB+UBE2E2 complex activates [this gene product] [SIGNOR; PMID 34199813]
UBB+UBE2E3 complex activates [this gene product] [SIGNOR; PMID 34199813]
UBB+UBE2G1 complex activates [this gene product] [SIGNOR; PMID 34199813]
UBB+UBE2G2 complex activates [this gene product] [SIGNOR; PMID 34199813]
UBB+UBE2H complex activates [this gene product] [SIGNOR; PMID 34199813]
UBB+UBE2I complex activates [this gene product] [SIGNOR; PMID 34199813]
UBB+UBE2J1 complex activates [this gene product] [SIGNOR; PMID 34199813]
UBB+UBE2J2 complex activates [this gene product] [SIGNOR; PMID 34199813]
UBB+UBE2K complex activates [this gene product] [SIGNOR; PMID 34199813]
UBB+UBE2L3 complex activates [this gene product] [SIGNOR; PMID 34199813]
UBB+UBE2L5 complex activates [this gene product] [SIGNOR; PMID 34199813]
UBB+UBE2L6 complex activates [this gene product] [SIGNOR; PMID 34199813]
UBB+UBE2M complex activates [this gene product] [SIGNOR; PMID 34199813]
UBB+UBE2N complex activates [this gene product] [SIGNOR; PMID 34199813]
UBB+UBE2NL complex activates [this gene product] [SIGNOR; PMID 34199813]
UBB+UBE2Q1 complex activates [this gene product] [SIGNOR; PMID 34199813]
UBB+UBE2Q2 complex activates [this gene product] [SIGNOR; PMID 34199813]
UBB+UBE2R2 complex activates [this gene product] [SIGNOR; PMID 34199813]
UBB+UBE2S complex activates [this gene product] [SIGNOR; PMID 34199813]
UBB+UBE2T complex activates [this gene product] [SIGNOR; PMID 34199813]
UBB+UBE2U complex activates [this gene product] [SIGNOR; PMID 34199813]
UBB+UBE2V1 complex activates [this gene product] [SIGNOR; PMID 34199813]
UBB+UBE2V2 complex activates [this gene product] [SIGNOR; PMID 34199813]
UBB+UBE2W complex activates [this gene product] [SIGNOR; PMID 34199813]
UBB+UBE2Z complex activates [this gene product] [SIGNOR; PMID 34199813]
UBC+UBE2A complex activates [this gene product] [SIGNOR; PMID 34199813]
UBC+UBE2B complex activates [this gene product] [SIGNOR; PMID 34199813]
UBC+UBE2C complex activates [this gene product] [SIGNOR; PMID 34199813]
UBC+UBE2D1 complex activates [this gene product] [SIGNOR; PMID 34199813]
UBC+UBE2D2 complex activates [this gene product] [SIGNOR; PMID 34199813]
UBC+UBE2D3 complex activates [this gene product] [SIGNOR; PMID 34199813]
UBC+UBE2D4 complex activates [this gene product] [SIGNOR; PMID 34199813]
UBC+UBE2E1 complex activates [this gene product] [SIGNOR; PMID 34199813]
UBC+UBE2E2 complex activates [this gene product] [SIGNOR; PMID 34199813]
UBC+UBE2E3 complex activates [this gene product] [SIGNOR; PMID 34199813]
UBC+UBE2G1 complex activates [this gene product] [SIGNOR; PMID 34199813]
UBC+UBE2G2 complex activates [this gene product] [SIGNOR; PMID 34199813]
UBC+UBE2H complex activates [this gene product] [SIGNOR; PMID 34199813]
UBC+UBE2I complex activates [this gene product] [SIGNOR; PMID 34199813]
UBC+UBE2J1 complex activates [this gene product] [SIGNOR; PMID 34199813]
UBC+UBE2J2 complex activates [this gene product] [SIGNOR; PMID 34199813]
UBC+UBE2K complex activates [this gene product] [SIGNOR; PMID 34199813]
UBC+UBE2L3 complex activates [this gene product] [SIGNOR; PMID 34199813]
UBC+UBE2L5 complex activates [this gene product] [SIGNOR; PMID 34199813]
UBC+UBE2L6 complex activates [this gene product] [SIGNOR; PMID 34199813]
UBC+UBE2M complex activates [this gene product] [SIGNOR; PMID 34199813]
UBC+UBE2N complex activates [this gene product] [SIGNOR; PMID 34199813]
UBC+UBE2NL complex activates [this gene product] [SIGNOR; PMID 34199813]
UBC+UBE2Q1 complex activates [this gene product] [SIGNOR; PMID 34199813]
UBC+UBE2Q2 complex activates [this gene product] [SIGNOR; PMID 34199813]
UBC+UBE2R2 complex activates [this gene product] [SIGNOR; PMID 34199813]
UBC+UBE2S complex activates [this gene product] [SIGNOR; PMID 34199813]
UBC+UBE2T complex activates [this gene product] [SIGNOR; PMID 34199813]
UBC+UBE2U complex activates [this gene product] [SIGNOR; PMID 34199813]
UBC+UBE2V1 complex activates [this gene product] [SIGNOR; PMID 34199813]
UBC+UBE2V2 complex activates [this gene product] [SIGNOR; PMID 34199813]
UBC+UBE2W complex activates [this gene product] [SIGNOR; PMID 34199813]
UBC+UBE2Z complex activates [this gene product] [SIGNOR; PMID 34199813]
FOXP3 (Forkhead box protein P3) regulates transcription of [this gene product] [HTRIdb; PMID 20554955]
hsa-miR-106a targets the mRNA of [this gene product] [miR2Disease, miRTarBase; PMID 17575136]
hsa-miR-19b-3p targets the mRNA of [this gene product] [miRTarBase; PMID 17575136]
hsa-miR-20b-5p targets the mRNA of [this gene product] [miR2Disease, miRTarBase; PMID 17575136]
hsa-miR-802 targets the mRNA of [this gene product] [miRTarBase; PMID 33185588]
hsa-miR-92a-3p targets the mRNA of [this gene product] [miRTarBase; PMID 17575136]
Binding partners, no direction known: CNPY2 [HINT, HPRD, Lit-BM-17; PMID 12826659, 29707137]; MTAP [HPRD, SPIKE; PMID 12826659, 16189514]; MYL12B [BioGRID, HPRD, Lit-BM-17; PMID 10593918]; TSC1 [HuRI, IntAct; PMID 32296183, 32814053]; UBE2D1 [HINT, Lit-BM-17; PMID 21685362, 21734303, 29707137]

Intercellular roles and location: intracellular, intracellular intercellular related, plasma membrane

Target: MYLIP
Identifier: Q8WY64
Protein name: E3 ubiquitin-protein ligase MYLIP